Pathway figure: EVs regulate hepatic lipid metabolism via SIRT1-SREBP−1c/PGC-1A
Paper: Hepatocellular EVs Regulate Lipid Metabolism via SIRT1/SREBP−1c/PGC−1α Signaling in Primary Calf Hepatocytes. Daoliang Zhang, et al. Int J Mol Sci. 2025 Oct;26(19). PMC12525017, F8
Text mining of the figure suggests these Homo sapiens genes: SIRT1, PPARGC1A, PRKAA1, PRKAA2, PRKAB1, PRKAB2, PRKAG1, PRKAG2, PRKAG3, FAS, FASN, KLK15, NUCB2

Caption: Mechanism by which EVs regulate hepatic lipid metabolism via SIRT1-SREBP−1c/PGC-1α. NK−derived EVs and SIRT1 overexpression suppressed the interference of high NEFA levels on hepatocyte lipid metabolism in calf. In contrast, CK−derived EVs exacerbated this effect through this pathway. NK, Non-ketosis. CK, clinical ketosis
